Curated chemical-gene interactions, Comparative Toxicogenomics Database
Organism: Homo sapiens

The compound results in increased expression of mRNA:
- GCLM, HMOX1, PTGS2 (PMID 38598786)
- NFE2L2 (PMID 26862668)

Interactions in context:
- COMT protein results in increased methylation of the compound (PMID 11160877)

Effects on cell and tissue processes:
- the compound results in increased cell death, in Keratinocytes, Cells, Cultured (PMID 38598786)
- the compound results in increased cornification, in Keratinocytes, Cells, Cultured (PMID 38598786)

Compound: 3-methoxycatechol (MeSH C066344)
